Organism: Acinetobacter baumannii (strain ATCC 17978 / DSM 105126 / CIP 53.77 / LMG 1025 / NCDC KC755 / 5377)

Sub-pathway: dimethylallyl diphosphate from (2E)-4-hydroxy-3-methylbutenyl diphosphate
Step 1 of 1: 4-hydroxy-3-methylbut-2-enyl diphosphate reductase, gene ispH (A1S_3169), UniProt A3M9H2, EC 1.17.7.4
  isopentenyl diphosphate + 2 oxidized [2Fe-2S]-[ferredoxin] + H2O = (2E)-4-hydroxy-3-methylbut-2-enyl diphosphate + 2 reduced [2Fe-2S]-[ferredoxin] + 2 H(+) [RHEA:24488]
  dimethylallyl diphosphate + 2 oxidized [2Fe-2S]-[ferredoxin] + H2O = (2E)-4-hydroxy-3-methylbut-2-enyl diphosphate + 2 reduced [2Fe-2S]-[ferredoxin] + 2 H(+) [RHEA:24825]
  Cofactors: [4Fe-4S] cluster
  Function: Catalyzes the conversion of 1-hydroxy-2-methyl-2-(E)-butenyl 4-diphosphate (HMBPP) into a mixture of isopentenyl diphosphate (IPP) and dimethylallyl diphosphate (DMAPP). Acts in the terminal step of the DOXP/MEP pathway for isoprenoid precursor biosynthesis.
  Evidence for the pathway: by sequence model

Pathway: dimethylallyl diphosphate biosynthesis (isoprenoid biosynthesis) in Acinetobacter baumannii (strain ATCC 17978 / DSM 105126 / CIP 53.77 / LMG 1025 / NCDC KC755 / 5377).
